# TyrR1 regulon

Organism: Pseudoalteromonas atlantica T6c
Source: RegPrecise 3
Regulator type: Transcription factor
Regulation mode: activator (repressor)
Size: 5 genes in 4 operons
Method: comparative genomics reconstruction; positions are relative to the first gene's start codon

Regulated operons:
Operon hpd
  Sites: CTGTAGCGTTAAGTTGACAA at -195 (score 4.6); ATGTAAAGTTTATGTTACTT at -123 (score 4.7)
  hpd (Patl_2997): 4-hydroxyphenylpyruvate dioxygenase (EC 1.13.11.27)
Operon tyrR1
  Site: GTGTAATATTATCTTTACAT at -41 (score 5.6)
  tyrR1 (Patl_2998): Transcriptional regulator of aromatic amino acid biosynthesis and degradation, TyrR family
Operon phhA
  Sites: TTGTAGCTTAATGTTTACAT at -117 (score 5); TTGTAATTTTATTGTTGCTA at -96 (score 4.5)
  phhA (Patl_2999): Phenylalanine-4-hydroxylase (EC 1.14.16.1)
Operon aroF-tyrA
  Site: TTGTAGTTATATGTTTACAT at -108 (score 5.2)
  aroF (Patl_1587): 2-keto-3-deoxy-D-arabino-heptulosonate-7-phosphate synthase (EC 2.5.1.54)
  tyrA (Patl_1588): Chorismate mutase I (EC 5.4.99.5) / Cyclohexadienyl dehydrogenase (EC 1.3.1.12)(EC 1.3.1.43)

Biological process: Aromatic amino acid metabolism
Effector: Tyrosine; Phenylalanine
Regulator family: TyrR
Regulator locus tag: Patl_2998
Regulog: TyrR1 - Alteromonadales
